Protocadherin-18 (gene PCDH18, UniProt Q9HCL0, HMDBP07873, locus 4q31)

Organism: Homo sapiens
Location: Cell membrane; Single-pass type I membrane protein
General function: Involved in calcium ion binding
Specific function: Potential calcium-dependent cell-adhesion protein
Domains: Cadherin (PF00028), Cadherin_2 (PF08266)

Associated metabolites
Calcium

Gene Ontology
Component: cell part; membrane; plasma membrane
Function: ion binding; cation binding; metal ion binding; binding; calcium ion binding
Process: cellular process; cell adhesion; cell-cell adhesion; homophilic cell adhesion

References
PMID 14702039, PMID 15815621, PMID 15489334, PMID 10997877, PMID 11549318